Text mining of the figure suggests these Homo sapiens genes: LRP6, LRP5, CTNNB1, APC, GSK3B, IGF1, IGF1R, DKK3, IGFBP3

Caption: Schematic diagram of the extracellular and intracellular mechanisms of hAMSCs-derived DKK-3, DKK-1, and IGFBP3 effect on the activation of HSCs. A Activated HSCs: The Wnt/β-catenin signaling pathway is in the activated state (on). The Wnts act on the FZD/LRP complex on the surfaces of HSCs. Wnt-Fzd and LRP coordinate the Dvl activation, leading to the recruitment of axin to the plasma membrane. Activated Dvl then dissociates the multiprotein complex consisting of axin, APC, CK1α, and GSK3β, resulting in the inactivation of GSK3β, which can no longer phosphorylate the β-catenin. Excess free β-catenin translocates to the nucleus, causing activation of HSCs. The IGF-1R/PI3K/AKT signaling pathway is also activated in the activated state. B Quiescent HSCs: hAMSCs-secreted Dkk-1 and Dkk-3, two antagonists of Wnt/β-catenin signaling pathway, are capable of suppressing the binding of Wnt ligands to FZD receptors and LRP co-receptors. β-catenin is assembled and phosphorylated by the destruction complex to be further ubiquitinated (Ub) for proteasomal degradation. IGFBP-3 secreted by hAMSCs can inhibit IGF1R/PI3K/AKT signaling by sequestering IGF1, resulting in the activation of GSK3β and GSK3β signaling.
Paper: Human amniotic mesenchymal stem cells-derived IGFBP-3, DKK-3, and DKK-1 attenuate liver fibrosis through inhibiting hepatic stellate cell activation by blocking Wnt/β-catenin signaling pathway in mice. Quan-Wen Liu, et al. Stem Cell Res Ther. 2022;13:224. PMC9166579, F8
Pathway figure: Human amniotic mesenchymal stem cells-derived IGFBP-3, DKK-3, and DKK-1 attenuate liver fibrosis through inhibiting hepatic stellate cell activation by blocking Wnt/Beta-catenin signaling pathway in mice
